Organism: Beijerinckia indica subsp. indica (strain ATCC 9039 / DSM 1715 / NCIMB 8712)

Sub-pathway: L-valine from pyruvate
Step 2 of 4: Ketol-acid reductoisomerase (NADP(+)), gene ilvC (Bind_2418), UniProt B2IHY4, EC 1.1.1.86
  (2R)-2,3-dihydroxy-3-methylbutanoate + NADP(+) = (2S)-2-acetolactate + NADPH + H(+) [RHEA:22068]
  (2R,3R)-2,3-dihydroxy-3-methylpentanoate + NADP(+) = (S)-2-ethyl-2-hydroxy-3-oxobutanoate + NADPH + H(+) [RHEA:13493]
  Cofactors: Mg(2+)
  Evidence for the pathway: by sequence model
Step 3 of 4: Dihydroxy-acid dehydratase, gene ilvD (Bind_2717), UniProt B2IJH6, EC 4.2.1.9
  (2R)-2,3-dihydroxy-3-methylbutanoate => 3-methyl-2-oxobutanoate + H2O [RHEA:24809]
  (2R,3R)-2,3-dihydroxy-3-methylpentanoate => (S)-3-methyl-2-oxopentanoate + H2O [RHEA:27694]
  Cofactors: [2Fe-2S] cluster, Mg(2+)
  Function: Functions in the biosynthesis of branched-chain amino acids. Catalyzes the dehydration of (2R,3R)-2,3-dihydroxy-3-methylpentanoate (2,3-dihydroxy-3-methylvalerate) into 2-oxo-3-methylpentanoate (2-oxo-3-methylvalerate) and of (2R)-2,3-dihydroxy-3-methylbutanoate (2,3-dihydroxyisovalerate) into 2-oxo-3-methylbutanoate (2-oxoisovalerate), the penultimate precursor to L-isoleucine and L-valine, respectively.
  Evidence for the pathway: by sequence model

Pathway: L-valine biosynthesis (amino-acid biosynthesis) in Beijerinckia indica subsp. indica (strain ATCC 9039 / DSM 1715 / NCIMB 8712).
